Pathway figure: cGAS-STING pathway in the liver plays a key role in mediating NAFLD/NASH/ALD
Paper: Unraveling the cGAS/STING signaling mechanism: impact on glycerolipid metabolism and diseases. Jie Su, et al. Front Med (Lausanne). 2024;11(NA). PMC11634591, F4
Automatic matches of the figure's words to Homo sapiens gene names (unchecked): TLR4, CGAS, TBK1, IRF3

Caption: cGAS-STING pathway in the liver plays a key role in mediating NAFLD/NASH/ALD. Mitochondrial stress caused by methionine-choline-deficient (MCD) diets, high-fat diets (HFD), free fatty acids (FFAs), and LPS leads to the release of mtDNA. In hepatocytes and hepatic stellate cells, mtDNA activation triggers inflammatory responses similar to those in adipocytes, resulting in elevated inflammation, lipid accumulation, and liver fibrosis through proinflammatory cytokine production. The transport of cGAMP from hepatocytes to immune cells via connexin 32 (CX32) spreads these inflammatory effects. In addition, alcohol-induced ER stress and LPS/TLR4 signaling can activate the cGAS-STING-IRF3 pathway, leading to apoptosis. However, IRF3 also suppresses Scd1 transcription through TLR3/TRIF signaling, which inhibits adipogenesis
